Candidate Homo sapiens genes, from OCR of the figure and alias matching: CTNNB1, CCND1, WNT2, TLR4, NLRP3, GSDMD

Caption: The ADSCs-Exo pathway reduces pyroptosis and improves tissue regeneration in the liver, which has been injured by ischemia-reperfusion and partial resection. The findings reveal that ADSCs-Exo suppresses the NF-κB signaling pathway while activating the Wnt/β-catenin signaling pathway. If the liver is injured severely, an inflammatory reaction occurs, which inhibits hepatocyte proliferation. After transplanting ADSCs-Exo, NF-κB phosphorylation is blocked, and the creation of inflammation and activation of GSDMD is not stimulated. ADSCs-Exo, on the other hand, can activate the Wnt/β-catenin pathway, and -catenin translocates into the nucleus, enhancing Cyclin D1 expression and driving cell proliferation. Finally, ADSCs-Exo helps to prevent cell injury while also promoting tissue regeneration and functional recovery. Reproduced with permission from the ref. 115, Copyright 2022, MDPI (This work is licensed under CC BY 4.0. To view a copy of this license, visit http://creativecommons.org/licenses/by/4.0/)
Paper: Engineered exosomes and composite biomaterials for tissue regeneration. Weikang Hu, et al. Theranostics. 2024;14(5). PMC10945329, F9
Pathway figure: ADSCs-Exo pathway reduces pyroptosis and improves tissue regeneration in the liver, which has been injured by ischemia-reperfusion and partial resection
